# (Man)2 (Ino-P)1
KEGG glycan G11277

[Properties]
Mass: 324.3 (Ino-P)
Composition: (Man)2 (Ino-P)1

[Cross-references]
GlyTouCan: G00891MP
JCGGDB: JCGG-STR019256

[References]
Toledo MS et al. Structure elucidation of sphingolipids from the mycopathogen Sporothrix schenckii: identification of novel glycosylinositol phosphorylceramides with core manalpha1-->6Ins linkage. Biochem Biophys Res Commun 280:19-24 (2001) PMID:11162471
Toledo MS et al. Sphingolipids of the mycopathogen Sporothrix schenckii: identification of a glycosylinositol phosphorylceramide with novel core GlcNH(2)alpha1-->2Ins motif. FEBS Lett 493:50-6 (2001) PMID:11278004
Loureiro y Penha CV et al. Characterization of novel structures of mannosylinositolphosphorylceramides from the yeast forms of Sporothrix schenckii. Eur J Biochem 268:4243-50 (2001) PMID:11488918
